RHEA:85887: de-ester-(-)-voacangine + H(+) = (-)-ibogaine + CO2

Participants:
- de-ester-(-)-voacangine [de-ester-(−)-voacangine]: CHEBI:146275; formula C21H26N2O3, charge 0; SMILES CC[C@H]1C[C@H]2C[N@@H+]3CCc4c([nH]c5ccc(OC)cc45)[C@](C(=O)[O-])(C2)[C@H]13
- H(+) [hydron]: CHEBI:15378; formula H, charge 1; SMILES [H+]
- (-)-ibogaine [ibogaine(1+)]: CHEBI:146259; formula C20H27N2O, charge 1; SMILES CC[C@H]1C[C@@H]2C[C@H]3c4[nH]c5ccc(OC)cc5c4CC[N@@H+](C2)[C@@H]13
- CO2 [carbon dioxide]: CHEBI:16526; formula CO2, charge 0; SMILES O=C=O
Reaction SMILES (left to right): [H][C@@]12C[C@H](CC)[C@@]3([H])[C@@](C(=O)[O-])(C1)C1=C(CC[N@@+]3([H])C2)C2=C(C=CC(OC)=C2)N1.[H+]>>[H][C@@]12C[C@H](CC)[C@@]3([H])[C@@]([H])(C1)C1=C(CC[N@@+]3([H])C2)C2=C(C=CC(OC)=C2)N1.O=C=O
Status: approved, chemically balanced.
Comment: This reaction can occur spontaneously.

Literature: PMID:31364847
